Curated chemical-gene interactions, Comparative Toxicogenomics Database
Organism: Homo sapiens

Effects on cell and tissue processes:
- [Ribavirin affects amino acid metabolic process] which results in decreased abundance of the compound, in Lung, Cell Line, Tumor (PMID 36529159)

Compound: N-acetylthreonine (MeSH C063269)
